Disintegrin and metalloproteinase domain-containing protein 10 (gene ADAM10, UniProt Q10741, BMDBP00233)

Organism: Bos taurus
Type: enzyme
EC: 3.4.24.81
General function: Involved in metalloendopeptidase activity
Specific function: Cleaves the membrane-bound precursor of TNF-alpha to its mature soluble form. Responsible for the proteolytical release of soluble JAM3 from endothelial cells surface (By similarity). Responsible for the proteolytic release of several other cell-surface proteins, including heparin-binding epidermal growth-like factor, ephrin-A2, CD44, CDH2 and for constitutive and regulated alpha-secretase cleavage of amyloid precursor protein (APP) (PubMed:10097139). Contributes to the normal cleavage of the cellular prion protein (By similarity). Involved in the cleavage of the adhesion molecule L1 at the cell surface and in released membrane vesicles, suggesting a vesicle-based protease activity (By similarity). Controls also the proteolytic processing of Notch and mediates lateral inhibition during neurogenesis (By similarity). Responsible for the FasL ectodomain shedding and for the generation of the remnant ADAM10-processed FasL (FasL APL) transmembrane form (By similarity). Also cleaves the ectodomain of the integral membrane proteins CORIN and ITM2B (By similarity). May regulate the EFNA5-EPHA3 signaling (By similarity).

Associated metabolites
L-Cysteine; Zinc; Heparin